Organism: Homo sapiens

Complexes listed under this subunit:
1. Collagen type XXIII trimer: [this subunit] [ComplexPortal; PMID 17876790, 14755292, 1916105]

Subunit: COL23A1